A KEGG ortholog group

[Pathways]
  Insulin secretion (map04911)
  GnRH secretion (map04929)
  Salivary secretion (map04970)
  Protein digestion and absorption (map04974)

[Diseases]
  Hereditary stomatocytosis (H00232)
  Dehydrated hereditary stomatocytosis (H01978)

[Functional classification]
  KEGG Orthology (KO) > Brite Hierarchies > Protein families: signaling and cellular processes > Ion channels
  Ion channels > Voltage-gated cation channels > Potassium channel, calcium- and sodium-activated (KCa/KNa)

This ortholog is potassium intermediate/small conductance calcium-activated channel subfamily N member 4.
KEGG ortholog K04945
Symbol: KCNN4, KCA3.1

[Genes in model organisms]
  Homo sapiens (human): KCNN4
  Mus musculus (house mouse): Kcnn4
  Rattus norvegicus (rat): Kcnn4
  Danio rerio (zebrafish): kcnn4

[Cross-references]
  GO: 0016286
  TC: 1.A.1.16.2

[References]
  Srivastava S et al. Histidine phosphorylation of the potassium channel KCa3.1 by nucleoside diphosphate kinase B is required for activation of KCa3.1 and CD4 T cells. Mol Cell 24:665-75 (2006) doi:10.1016/j.molcel.2006.11.012
  Ishii TM et al. A human intermediate conductance calcium-activated potassium channel. Proc Natl Acad Sci U S A 94:11651-6 (1997) PMID:9326665
